TRBC1 (Homo sapiens): relations recorded in Comparative Toxicogenomics Database
This database curates links between chemicals and genes. Its gene-to-gene pairs are inferred by rule, often only because both genes are linked to the same chemical, so the cited papers may not show a direct effect.

TRBC1 has its expression controlled by NOG [PMID 27188386].
TRBC1 is affected by 17beta-estradiol [PMID 20660070]; CGP 52608 [PMID 28238834]; dorsomorphin [PMID 27188386]; entinostat [PMID 27188386]; isotretinoin [PMID 20436886]; mercury dibromide [PMID 26272509, 27188386]; nickel atom [PMID 25583101]; phenylmercury acetate [PMID 26272509, 27188386]; progesterone [PMID 20660070]; trichostatin A [PMID 24935251]; valproic acid [PMID 24383497, 24935251, 27188386].
TRBC1 is in a complex with RORA.